Curated chemical-gene interactions, Comparative Toxicogenomics Database
Organism: Sus scrofa

Effects on cell and tissue processes:
- the compound results in increased vasodilation, in Pulmonary Artery (PMID 11956051, 15880376)

Compound: Sildenafil Citrate (MeSH D000068677)
